One subsystem of OptFlux repository model iFap484, a genome-scale metabolic model of Faecalibacterium prausnitzii: 3 reactions and 2 genes.

1. DsbD reductase
   Reduced thioredoxin_XH2 + fused thiol:disulfide interchange protein (oxidized)_X → Oxidized thioredoxin_X + fused thiol:disulfide interchange protein (reduced)_XH2  (cytosol)
   Genes: FAEPRAA2165_00493

2. hydrogen peroxide reductase (thioredoxin), EC 1.11.1.15, 1.11.1.16
   Reduced thioredoxin_XH2 + Hydrogen peroxide_H2O2 → 2 H2O_H2O + Oxidized thioredoxin_X  (cytosol)
   Genes: FAEPRAA2165_00493

3. Selenophosphate synthase, EC 2.7.9.3
   ATP_C10H16N5O13P3 + H2O_H2O + Selenide_H2Se → Phosphate_H3O4P + AMP_C10H14N5O7P + Selenophosphate_H3O3PSe  (cytosol)
   Genes: FAEPRAA2165_01593

Subsystem: Unassigned